AZ 11645373
Homo sapiens, Comparative Toxicogenomics Database, MeSH C516674

AZ 11645373 binds to protein:
- P2RX7 (PMID 31263019)

Interactions in context:
- AZ 11645373 inhibits the reaction [Adenosine Triphosphate binds to and results in increased activity of P2RX7 protein] (PMID 31263019)

Effects on cell and tissue processes:
- AZ 11645373 inhibits the reaction [[3'-O-(4-benzoyl)benzoyladenosine 5'-triphosphate results in increased activity of P2RX7 protein] which affects calcium ion homeostasis], in HEK293 Cells (PMID 27481062)
